HMGB1P5 (Homo sapiens): relations recorded in Comparative Toxicogenomics Database
Gene-to-gene relations here were derived automatically, often by joining two papers through a shared chemical. They need not mean that one gene acts on the other.

HMGB1P5 has its expression controlled by NAT10 [PMID 35877022].
HMGB1P5 is affected by aristolochic acid A [PMID 33212167]; bisphenol A [PMID 33670352]; perfluorooctanoic acid [PMID 36326898].